Possible Homo sapiens genes, matched automatically to the figure's text: ERVK-8, ERVK-10, ERVK-9, ERVK-21, ERVK-18, ERVK-25, ERVK-24, ERVK-19, CCR5, CD4

Caption: Overview of human immunodeficiency virus type 1 replication cycle. Steps in the viral replication cycle are numbered. The steps where FDA approved drugs exist are marked in blue. (1) The trimeric envelope glycoprotein (gp120/gp41) of human immunodeficiency virus (HIV) binds to the CD4 receptor and CCR5 co-receptors present on host cell surface. Maraviroc, a CCR5 receptor antagonist blocks the binding of viral gp120 to CCR5 and prevents the entry of virus into cells; (2) Viral membrane fuses with cellular membrane allowing the entry of the virus into the cytoplasm. Enfuvirtide, a fusion inhibitor binds to gp41 and prevents the formation of an entry pore for the capsid of the virus, thus blocking the entry of virus into the cytoplasm; (3) The virus undergoes uncoating of the core; (4) HIV RNA is reverse-transcribed by reverse transcriptase into double stranded DNA within the core. Reverse-transcriptase inhibitors block the synthesis of viral DNA; (5) Integrase (IN) cleaves two nucleotides adjacent to conserved CA nucleotides from both 3’-ends of viral DNA (referred as 3’-processing in text) and forms the preintegration complex (PIC). The PIC is transported into the nucleus through a cellular nuclear import pathway. IN strand transfer inhibitors (INSTIs) bind to the IN-DNA complex after 3’-processing rendering the cytoplasmic PIC defective for integration but not nuclear transport; (6) IN facilitates the joining of viral DNA to the host DNA (termed strand transfer in text). Integrated viral DNA is referred to as “provirus”. A cellular protein, lens-epithelium derived growth factor (LEDGF/p75), preferentially targets the integration of viral DNA within transcriptionally active regions. INSTIs block the joining of processed viral DNA ends into cellular DNA; (7) The viral DNA is transcribed by cellular RNA pol II into viral RNAs; (8) Full-length and alternatively spliced RNAs are transported out of nucleus; (9) Viral proteins are synthesized from the RNA template; (10) Full-length viral RNA and newly synthesized proteins begin the assembly of new virus particles at the inner surface of cell membrane; (11) Immature viral particles bud out of the membrane and released (12); and (13) Proteolytic processing of viral proteins results in the maturation of viral particle. Protease inhibitors block the formation of mature proteins by inhibiting the proteolytic processing of the viral polyproteins.
Paper: Multifunctional facets of retrovirus integrase. Duane P Grandgenett, et al. World J Biol Chem. 2015 Aug 26;6(3):83-94. PMC4549773, F1
Pathway figure: Overview of human immunodeficiency virus type 1 replication cycle
